Hypothetical model illustrating p53 transgene mediated inhibition of Type I IFN signaling during VSV infection
An unexpected inhibition of antiviral signaling by virus-encoded tumor suppressor p53 in pancreatic cancer cells. Eric Hastie, et al. Virology. ;483:126-140. PMC4516574, Figure 11

The hypothetical model illustrating p53 transgene mediated inhibition of Type I IFN signaling during VSV infection. (Left) In the absence of a functional p53, VSV infection is detected through IRF-3 and NF-kB mediated signaling pathways and results in production of high levels of Type I IFNs and subsequent IFN signaling that stimulates high levels STAT1 phosphorylation and ISG expression. (Right) VSV-p53 infection is detected through IRF-3 and NF-kB mediated antiviral signaling pathways, however p53 transgene expression inhibits the NF-kB antiviral signaling pathway and results in reduced IFN production and reduced STAT1 phosphorylation and ISG expression.

Automatic matches of the figure's words to Homo sapiens gene names (unchecked): STAT1, IRF3, TYK2, STAT2
